Organism: Staphylococcus aureus (strain JH9)

Member: N-(2-amino-2-carboxyethyl)-L-glutamate synthase, gene sbnA (SaurJH9_0103), UniProt A5INY7, EC 2.5.1.140
  O-phospho-L-serine + L-glutamate = N-[(2S)-2-amino-2-carboxyethyl]-L-glutamate + phosphate + H(+) [RHEA:52384]
  Cofactors: pyridoxal 5'-phosphate
  Function: Catalyzes the synthesis of N-((2S)-2-amino-2-carboxyethyl)-L-glutamate (ACEGA) from O-phospho-L-serine and L-glutamate. Involved in the biosynthesis of L-2,3-diaminopropionic acid (L-Dap), a precursor of staphyloferrin B and antibiotics.
  Evidence for the pathway: by similarity

Pathway: Siderophore biosynthesis in Staphylococcus aureus (strain JH9).
